Regulon: PdxQ2 regulon
Organism: Agrobacterium tumefaciens str. C58 (Cereon)
Source: RegPrecise 3
Regulator type: Transcription factor
Size: 4 genes in 2 operons
Method: comparative genomics reconstruction; positions are relative to the first gene's start codon
Biological process: Metabolite transport; Pyridoxine/pyridoxal homeostasis
Regulator family: GntR/MocR
Regulator locus tag: Atu4266
Regulog: PdxQ2 - Rhizobiales

Regulated operons:
Operon COG0346-PF01810-phzF
  Site: AAAAGTGTCAC-(0)-GTTACACTATT at -120 (score 9.6)
  COG0346 (Atu4267): putative lactoylglutathione lyase
  PF01810 (Atu4268): Transporter, LysE family
  phzF (Atu4269): Phenazine biosynthesis protein PhzF
Operon pdxQ2
  Site: AATAGTGTAAC-(0)-GTGACACTTTT at -37 (score 9.6)
  pdxQ2 (Atu4266): Transcriptional regulator, GntR/MocR family
